Curated chemical-gene interactions, Comparative Toxicogenomics Database
Organism: Homo sapiens

Interactions in context:
- the compound inhibits the reaction [potassium perchlorate results in increased expression of ACE2 protein] (PMID 29673971)
- the compound inhibits the reaction [potassium perchlorate results in decreased expression of CEBPB protein] (PMID 29673971)
- the compound inhibits the reaction [potassium perchlorate results in decreased expression of GPX4 protein] (PMID 29673971)
- the compound inhibits the reaction [potassium perchlorate results in increased expression of HIF1A protein] (PMID 29673971)
- the compound inhibits the reaction [potassium perchlorate results in increased expression of SNAI1 protein] (PMID 29673971)

Effects on cell and tissue processes:
- the compound inhibits the reaction [potassium perchlorate results in increased positive regulation of nitric oxide biosynthetic process], in Trophoblasts, Cell Line, Tumor (PMID 29673971)
- the compound inhibits the reaction [potassium perchlorate results in increased positive regulation of reactive oxygen species biosynthetic process], in Trophoblasts, Cell Line, Tumor (PMID 29673971)

Compound: Lugol's solution (MeSH C010389)
